Carbapenem biosynthesis in Ogataea polymorpha
Subsystem of hanpo-GEM, a genome-scale metabolic model of Ogataea polymorpha. It holds 2 reactions and 2 genes.

1. glutamate 5-kinase, EC 2.7.2.11
   ATP + L-glutamate => ADP + L-gamma-glutamyl phosphate  (cytoplasm)
   Genes: Hanpo2_44689

2. glutamate-5-semialdehyde dehydrogenase, EC 1.2.1.41
   H+ + L-gamma-glutamyl phosphate + NADPH => L-glutamic 5-semialdehyde + NADP(+) + phosphate  (cytoplasm)
   Genes: Hanpo2_16996

Genes: Hanpo2_44689, Hanpo2_16996